Pathway figure: SARS-CoV-2 transmission from bats via unknown intermediate to humans causes infectiousness known as COVID-19 disease
Paper: Transmission of SARS-CoV-2, Required Developments in Research and Associated Public Health Concerns. Suliman Khan, et al. Front Med (Lausanne). 2020;7:310. PMC7295900, F2
Text mining of the figure suggests these Homo sapiens genes: ACE2, BAAT

Caption: The SARS-CoV-2 transmission from bats via unknown intermediate to humans causes infectiousness known as COVID-19 disease. The binding of S protein to ACE2 receptor initiates the life cycle which is then followed by conformational changes in the S protein, which further facilitates the fusion of viral envelope and host cell membrane. Following the fusion through endosomal pathway, SARS-CoV-2 then releases RNA into the host cell, which is translated into pp1a and pp1ab. Next, viral proteinases cleave the translated proteins into small products, meanwhile a series of sub-genomic mRNAs are produced by polymerase enzyme through discontinuous transcription, which are then translated into specific viral proteins. These viral proteins and genome RNA are assembled to form virions in Golgi and endoplasmic reticulum, which are later transported out of the cell via vesicles. This figure was designed by updating and modifying the information from our previously published paper ().
